Selenocysteinyl-tRNA(Sec) biosynthesis in Escherichia coli O157:H7

Class: Aminoacyl-tRNA biosynthesis

Sub-pathway: L-seryl-tRNA(Sec) from L-serine and tRNA(Sec)
Step 1 of 1: Serine--tRNA ligase, gene serS (Z1239), UniProt P0A8L3, EC 6.1.1.11
  tRNA(Ser) + L-serine + ATP = L-seryl-tRNA(Ser) + AMP + diphosphate + H(+) [RHEA:12292]
  tRNA(Sec) + L-serine + ATP = L-seryl-tRNA(Sec) + AMP + diphosphate + H(+) [RHEA:42580]
  Location: Cytoplasm
  Function: Catalyzes the attachment of serine to tRNA(Ser). Is also able to aminoacylate tRNA(Sec) with serine, to form the misacylated tRNA L-seryl-tRNA(Sec), which will be further converted into selenocysteinyl-tRNA(Sec).
  Evidence for the pathway: by sequence model

Sub-pathway: selenocysteinyl-tRNA(Sec) from L-seryl-tRNA(Sec) (bacterial route)
Step 1 of 1: L-seryl-tRNA(Sec) selenium transferase, gene selA (Z5012), UniProt P0A822, EC 2.9.1.1
  L-seryl-tRNA(Sec) + selenophosphate + H(+) = L-selenocysteinyl-tRNA(Sec) + phosphate [RHEA:22728]
  Cofactors: pyridoxal 5'-phosphate
  Location: Cytoplasm
  Function: Converts seryl-tRNA(Sec) to selenocysteinyl-tRNA(Sec) required for selenoprotein biosynthesis.
  Evidence for the pathway: by sequence model
